Organism: Homo sapiens
Source: CollecTRI
Content: signed transcription factor to target gene interactions collected from curated and text-mined resources

Targets with no sign in the literature, counted as activated by default (3):
- IFNG (interferon gamma): CytReg, ExTRI, GOA, SIGNOR; PMID 21839858
- KLRK1 (killer cell lectin like receptor K1): ExTRI; PMID 21706044
- LAMP1 (lysosome associated membrane protein 1): ExTRI; PMID 21706044

Transcription factor: HMBOX1 (homeobox containing 1)
